GPAT3 (Homo sapiens): relations recorded in KEGG
Pathway Commons derived these pairs by rule from the database's reactions. Any PMIDs belong to those reactions, and may not test the pair.

GPAT3 catalyses a step that follows the step catalysed by ACAA1; ACOT12; ACOT4; AWAT2; CPT1A; CPT1B; CPT1C; CPT2; DLAT; ELOVL6; GCAT; GNPNAT1; SOAT1.
GPAT3 catalyses a step that precedes the step catalysed by AACS [PMID 7061490, 9212163, 9461603, 12623130, 15367102, 16495223 and 9 more]; AASDHPPT [PMID 9212163, 9461603, 11286508, 12815048, 15367102, 16495223 and 7 more]; ACAA1 [PMID 6766863, 11330072]; AWAT2; CPT1A [PMID 9691089]; CPT1B [PMID 9344464]; CPT1C; CPT2 [PMID 1528846]; DLAT; ELOVL6; GCAT; SOAT1.